oripavine + 2-oxoglutarate + O2 = neomorphinone + formaldehyde + succinate + CO2
Rhea reaction RHEA:75951

Left side:
- oripavine [oripavine(1+)]: CHEBI:194499; formula C18H20NO3, charge 1; SMILES COC1=CC=C2[C@H]3Cc4ccc(O)c5c4[C@@]2(CC[NH+]3C)[C@H]1O5
- 2-oxoglutarate [2-oxoglutarate(2−)]: CHEBI:16810; formula C5H4O5, charge -2; SMILES O=C([O-])CCC(=O)C(=O)[O-]
- O2 [dioxygen]: CHEBI:15379; formula O2, charge 0; SMILES O=O
Right side:
- neomorphinone [neomorphinone(1+)]: CHEBI:194188; formula C17H18NO3, charge 1; SMILES C[NH+]1CC[C@@]23C4=CCC(=O)[C@@H]2Oc2c(O)ccc(c23)C[C@H]41
- formaldehyde: CHEBI:16842; formula CH2O, charge 0; SMILES C=O
- succinate [succinate(2−)]: CHEBI:30031; formula C4H4O4, charge -2; SMILES O=C([O-])CCC(=O)[O-]
- CO2 [carbon dioxide]: CHEBI:16526; formula CO2, charge 0; SMILES O=C=O
Reaction SMILES (left to right): CO/C1=C/C=C2/[C@H]3CC4=CC=C(O)C5=C4[C@@]2(CC[NH+]3C)[C@H]1O5.O=C([O-])CCC(=O)C(=O)[O-].O=O>>C[NH+]1CC[C@]23C4=C5O[C@H]2C(=O)C/C=C\3[C@H]1CC4=CC=C5O.[H]C([H])=O.O=C([O-])CCC(=O)[O-].O=C=O
Status: approved, chemically balanced.

Enzymes curated in Swiss-Prot (1 proteins, 1 organisms):
- Papaver somniferum (Opium poppy): T6ODM, Thebaine 6-O-demethylase (D4N500; experimental; PMID:20228795, PMID:23928311)

Literature: PMID:23928311, PMID:20228795, PMID:30886433
